Exchange and demand reactions in an organism that the file does not name
Subsystem of OptFlux repository model iMF721, a genome-scale metabolic model of an organism that the file does not name. It holds 111 reactions.

Boundary reactions, extracellular, both ways: Mg_Mg; PPi; D-Mannose; Thiamine phosphate; ocdca; L-Serine; Urea; Uridine; Deoxyinosine; Na+_Na; H+; Zn2+; (R)-3-Hydroxybutanoate; Co2+; L-Tyrosine; HYXN; Deoxyadenosine; Thymidine; L-Proline; Deoxycytidine; Choline; Maltose; Ca2+; Vitamin B12r; H2O; O2; D-Glucose; Palmitate; Cu2+; Glycine; Deoxyuridine; Cd2+; D-Lactate; Butyrate; Myristic acid; L-Lactate; PAN; CO2; Hg2+; Cbl; Sulfate; K+; Cytidine; L-Glutamate; Amylotriose; Acetoacetate; Spermidine; Uracil; Vitamin B12; Cl-; Phosphate; Adenosine; NH3; Glycerol; Deoxyguanosine; L-Malate; Maltohexaose; fe3; L-Lysine; Fe2+; Inosine; Pb; Mn2+; L-Leucine; L-Isoleucine; L-Methionine; L-Phenylalanine; L-Tryptophan; L-Valine; L-Arginine; L-Asparagine; L-Cysteine; L-Histidine; L-Glutamine; Ornithine; L-Threonine; GLCN; Fumarate.
Boundary reactions, extracellular, leaves the system: L-Alanine; L-Aspartate.
Boundary reactions, cytosol, leaves the system: Biomass; CoA; 5-Methylthioadenosine; Porphobilinogen; fe3; 2-Hydroxyphenylacetate.
Boundary reactions, extracellular, enters the system: Nitrate; D-Mannitol; Glycerol-3-phosphate; D-glucose-6-phosphate; D-fructose-6-phosphate.
Boundary reactions, boundary, leaves the system: tRNA(Lys); tRNA(Ala); tRNA(Leu); tRNA(Phe); tRNA(Gly); tRNA(Cys); tRNA(Ser); tRNA(Arg); tRNA(His); tRNA(Gln); tRNA(Ile); tRNA(Trp); tRNA(Pro); tRNA(Asn); tRNA(Asp); tRNA(Val); tRNA(Thr); tRNA-Glu; tRNA(Met).
Boundary reactions, cytosol, enters the system: 4-Amino-5-phosphomethyl-2-methylpyrimidine.